Diadinoxanthin (cpd21160) in ModelSEED biochemistry

formula C40H54O3, charge 0, mass 582.0; SMILES CC1=C(C#C/C(C)=C/C=C/C(C)=C/C=C/C=C(C)/C=C/C=C(C)/C=C/[C@@]23O[C@]2(C)C[C@@H](O)CC3(C)C)C(C)(C)C[C@H](O)C1; InChIKey OGHZCSINIMWCSB-GHIQLMQGSA-N

Synonyms: Diadinoxanthin A

KEGG C19921; MetaCyc CPD-20680

Formed in:
- H2O + Diatoxanthin => L-Ascorbate + H+ + Diadinoxanthin (rxn42949, EC 1.23.5.-)
- trans-neoxanthin => H2O + Diadinoxanthin (rxn44470)
- NADPH + O2 + H+ + Diatoxanthin => H2O + NADP + Diadinoxanthin (rxn47567)